Relations of Homo sapiens GFI1 in PhosphoSitePlus, through Pathway Commons

GFI1 has its phosphorylation controlled by GSK3B [PMID 23749302, 31289136].